Membrane attack complex
Organism: Homo sapiens
Complex Portal accession: CPX-6159
Also called: MAC
Assembly: Hetero 25-mer

Transmembrane complex of the terminal pathway of complement activation that plays a key role in the innate and adaptive immune response by forming pores in the plasma membrane of target cells due for destruction. Sublytic MAC modulates inflammation and proliferation when formed on self-cells; host cells are protected from bystander damage by the GPI-anchored receptor CD59 (P13987).

Properties: Complex assembly is initiated by proteolytic cleavage of Complement C5 precurser (P01031) into anaphylatoxin C5a (P01031-PRO_0000005988) and Complement C5b (P01031-PRO_0000005985, P01031-PRO_0000005989). C5b sequentially binds C6, C7, C8 and multiple copies of the pore-forming subunit C9. From cryo-EM experiments it has been estimated that 18-22 C9 chains oligomerize to give rise to a large beta-barrel that forms a 110 A diameter pore in target membranes.

Gene Ontology: plasma membrane (GO:0005886); membrane attack complex (GO:0005579); positive regulation of immune response (GO:0050778)

Components:
C5 processed chain (Complement C5, UniProt P01031-PRO_0000005985), 1 copy
C5 processed chain (Complement C5, UniProt P01031-PRO_0000005989), 1 copy
C9 (Complement component C9, UniProt P02748), 18 copies
C8A (Complement component C8 alpha chain, UniProt P07357), 1 copy
C8B (Complement component C8 beta chain, UniProt P07358), 1 copy
C8G (Complement component C8 gamma chain, UniProt P07360), 1 copy
C7 (Complement component C7, UniProt P10643), 1 copy
C6 (Complement component C6, UniProt P13671), 1 copy

Disease: Age-related macular degeneration [EFO:0001365]: age-related loss of vision in the central portion of the retina (macula), secondary to retinal degeneration.; Complement deficiency [MONDO:0003832]: a genetic deficiency of any of the component of the complement system (including the classical, alternative, and terminal pathway components), that can either be acquired or inherited.
Reactome: R-HSA-173728
PDB structures: 7nyc, 6h04, 6dlw, 5fmw, 6h03
EMDB maps: EMD-12650, EMD-0107, EMD-0109, EMD-0110, EMD-0106, EMD-3235, EMD-7773, EMD-0111, EMD-0112, EMD-0113, EMD-3135, EMD-3134
Evidence: physical interaction evidence used in manual assertion (ECO:0000353); intact:EBI-25339955
References: PMID 34667172, PMID 30552328, PMID 26841837, PMID 26489954